flutonidine
Homo sapiens, Comparative Toxicogenomics Database, MeSH C010227

Effects on cell and tissue processes:
- flutonidine results in decreased regulation of blood pressure, in Cardiovascular System (PMID 7037661)
